Relations of Homo sapiens CYP1B1-AS1 in Comparative Toxicogenomics Database, through Pathway Commons

CYP1B1-AS1 is affected by aflatoxin B1 [PMID 32234424]; bisphenol A [PMID 31601247]; picene [PMID 32251684]; propofol [PMID 35238236]; valproic acid [PMID 29154799].